Connectivity map of NRF2-mediated oxidative stress response adapted from IPA software
Serum from humans on long-term calorie restriction enhances stress resistance in cell culture. Daniela Omodei, et al. Aging (Albany NY). 2013 Aug;5(8):599-606. PMC3796213, F2

Connectivity map of NRF2-mediated oxidative stress response adapted from IPA software. Pathways analysis identified the NRF2-mediated oxidative stress response pathway with a statistically significant value (BH p-value 3.33E-02). Green colored shapes represent up-regulated genes while red ones represent down-regulated genes of fibroblast cell lines treated 48 hours with CR serum.

Automatic matches of the figure's words to Homo sapiens gene names (unchecked): MAF, CRAT, GSK3B, GSR, KEAP1, GCLM, UBB, ERP29
